A KEGG ortholog group

[Reactions catalysed]
2-Amino-2-deoxy-D-gluconate + Protein N(pi)-phospho-L-histidine <=> D-Glucosaminate-6-phosphate + Protein histidine (R10407)

[Pathways]
Pentose phosphate pathway (map00030)
Microbial metabolism in diverse environments (map01120)
Phosphotransferase system (PTS) (map02060)

[Functional classification]
KEGG Orthology (KO) > Brite Hierarchies > Protein families: signaling and cellular processes > Transporters
Enzymes > 2. Transferases > 2.7  Transferring phosphorus-containing groups > 2.7.1  Phosphotransferases with an alcohol group as acceptor > 2.7.1.203  protein-Npi-phosphohistidine---D-glucosaminate phosphotransferase
Transporters > Phosphotransferase system (PTS) > Enzyme II > D-Glucosaminate-specific II component

This ortholog is D-glucosaminate PTS system EIIB component.
KEGG ortholog K17465
Symbol: dgaB
EC: 2.7.1.203

[Cross-references]
COG: COG3444
GO: 0008982
TC: 4.A.6.1.17

[References]
Miller KA et al. Salmonella utilizes D-glucosaminate via a mannose family phosphotransferase system permease and associated enzymes. J Bacteriol 195:4057-66 (2013) PMID:23836865
